Curated chemical-gene interactions, Comparative Toxicogenomics Database
Organism: Xenopus laevis

Interactions in context:
- the compound inhibits the reaction [[6-fluorotestosterone co-treated with Norgestrel] binds to and results in increased activity of AR.L protein] (PMID 33049310)
- the compound binds to and results in increased activity of ESR1.L protein (PMID 33049310)
- the compound binds to and results in increased activity of ESR2.L protein (PMID 33049310)
- the compound binds to and results in increased activity of THRA.L protein (PMID 33049310)

Compound: 2,4,5-trichlorophenol (MeSH C009534)
